Glycine, serine and threonine metabolism; rn00290 Valine, leucine and isoleucine biosynthesis; rn01100 Metabolic pathways; rn01110 Biosynthesis of secondary metabolites; rn01230 Biosynthesis of amino acids in Acinetobacter baumannii ATCC 19606 = CIP 70.34 = JCM 6841
Subsystem of Curated model of A. baumannii ATCC 19606 (BioModels MODEL2406250008), a genome-scale metabolic model of Acinetobacter baumannii ATCC 19606 = CIP 70.34 = JCM 6841. It holds 1 reaction and 3 genes.

reaction | equation | compartment | EC | gene rule | PMID
L-threonine ammonia-lyase (2-oxobutanoate-forming) | L-Threonine → 2-Oxobutanoate + Ammonia | cytoplasm | 4.3.1.19 | PROKKA_02158 or PROKKA_01802 or PROKKA_02716 | -

Genes: PROKKA_02158, PROKKA_01802, PROKKA_02716